diethylenetriamine
Homo sapiens, Comparative Toxicogenomics Database, MeSH C005391

Diethylenetriamine results in increased expression of mRNA:
- ATF3 (PMID 27965148)
